RDH12 (Homo sapiens): relations recorded in HumanCyc
The pairs below are inferred automatically from reactions and complexes. Any citations are for those, not for the pair itself.

RDH12 catalyses a step that follows the step catalysed by ABCA4 [PMID 9490294, 10075733, 10753906, 11123914, 12226107, 15258582 and 3 more].
RDH12 catalyses a step that precedes the step catalysed by RBP3 [PMID 2303470, 3170584, 6427217, 10753906, 12226107, 15865448 and 1 more]; RBP4 [PMID 2444024, 12226107].
RDH12 controls consumption of 11-cis-retinol [PMID 1503811, 12226107, 12372410, 15258582, 15322982].
RDH12 controls production of 11-cis-retinal [PMID 1503811, 12226107, 12372410, 15258582, 15322982].